1-Propanol
organism not stated, Comparative Toxicogenomics Database, MeSH D000433

1-Propanol results in decreased activity of protein:
- GRIA3 (PMID 11429388)
